AR: innate immunity interactions
Curated in InnateDB. Organism: Homo sapiens.

- AR interacts with CD276 (physical association; CD276 dna). chromatin immunoprecipitation assay, epithelial cell, prostate cancer cell line, PMID 27801901
- AR interacts with ESR2 (physical association; ESR2 dna). chromatin immunoprecipitation assay, epithelial cell, breast adenocarcinoma cell line, PMID 24552459
- AR interacts with KLK2 (physical association; KLK2 dna). chromatin immunoprecipitation assay, epithelial cell, breast adenocarcinoma cell line, PMID 25693204
- AR interacts with KLK3 (physical association; KLK3 dna). DNase I footprinting, PMID 10464314; unspecified method, PMID 12782640; unspecified method, PMID 10464314; unspecified method, PMID 8636136; chromatin immunoprecipitation assay, epithelial cell, prostate cancer cell line, PMID 17707232; chromatin immunoprecipitation assay, epithelial cell, prostate cancer cell line, PMID 25682698; chromatin immunoprecipitation assay, epithelial cell, breast adenocarcinoma cell line, PMID 25693204; chromatin immunoprecipitation assay, epithelial cell, prostate cancer cell line, PMID 25728837
- AR interacts with Ncoa2 (physical association). pull down, PMID 8643509
- AR interacts with TMPRSS2 (physical association; TMPRSS2 dna). chromatin immunoprecipitation assay, epithelial cell, breast adenocarcinoma cell line, PMID 25693204
- AR physically interacts with CTNNB1 (physical interaction). pull down, PMID 12588987; gst pull down, kidney cell line, PMID 16428447; two hybrid, PMID 14593076; pull down, PMID 12944908; pull down, PMID 12799378; pull down, PMID 11792709; two hybrid, PMID 15256534; two hybrid, PMID 11792709; pull down, PMID 22187462
- AR physically interacts with HHAT (physical interaction; HHAT as Transcription factor). coimmunoprecipitation, epithelial cell, prostate cancer cell line, PMID 17011549
- AR physically interacts with PARP1 (physical interaction; PARP1 as Transcription factor). coimmunoprecipitation, epithelial cell, prostate cancer cell line, PMID 17011549
- AR physically interacts with PAX3 (physical interaction; PAX3 as Transcription factor). coimmunoprecipitation, epithelial cell, prostate cancer cell line, PMID 17011549
- AR physically interacts with PKLR (physical interaction; AR as transcription factor, PKLR as transcription factor). coimmunoprecipitation, epithelial cell, prostate cancer cell line, PMID 17011549
- AR physically interacts with SRC (physical interaction). anti tag coimmunoprecipitation, kidney cell line, PMID 12933816; two hybrid, PMID 15027889; two hybrid, PMID 15062576; fluorescence polarization spectroscopy, PMID 24728074
- BMI1 interacts with AR (physical association). coimmunoprecipitation, epithelial cell, prostate gland, PMID 24457600; affinity chromatography technology, PMID 24457600
- Complex of 3 interactors (physical association; AR dna). electrophoretic mobility supershift assay, epithelial cell, embryonic kidney cell line, PMID 20080774
- Complex of 6 interactors (physical interaction; SUMO1 as enzyme, AR as enzyme target, SAE1 as enzyme, UBA2 as enzyme, UBE2I as enzyme, PIAS1 as enzyme). sumoylation reaction, PMID 12764129
- Complex of 6 interactors (physical interaction; SUMO1 as enzyme, AR as enzyme target, SAE1 as enzyme, UBA2 as enzyme, UBE2I as enzyme, PIAS2 as enzyme). sumoylation reaction, PMID 12764129
- EED interacts with AR (physical association). anti bait coimmunoprecipitation, epithelial cell, prostate gland, PMID 24457600; affinity chromatography technology, PMID 24457600
- EGR1 interacts with AR (physical association; EGR1 dna). anti bait coimmunoprecipitation, epithelial cell, prostate cancer cell line, PMID 12890669
- EGR1 physically interacts with AR (physical interaction). coimmunoprecipitation, epithelial cell, prostate cancer cell line, PMID 17011549
- EP300 physically interacts with AR (physical interaction; EP300 as Transcription factor). coimmunoprecipitation, epithelial cell, prostate cancer cell line, PMID 17011549
- EZH2 interacts with AR (physical association). anti bait coimmunoprecipitation, epithelial cell, prostate gland, PMID 24457600; affinity chromatography technology, PMID 24457600
- FOLH1 interacts with AR (physical association; FOLH1 dna). chromatin immunoprecipitation assay, epithelial cell, prostate cancer cell line, PMID 12890669
- GATA3 physically interacts with AR (physical interaction; GATA3 as Transcription factor). coimmunoprecipitation, epithelial cell, prostate cancer cell line, PMID 17011549
- GATA4 physically interacts with AR (physical interaction; GATA4 as Transcription factor). coimmunoprecipitation, epithelial cell, prostate cancer cell line, PMID 17011549
- HIF1A physically interacts with AR (physical interaction; HIF1A as Transcription factor). coimmunoprecipitation, epithelial cell, prostate cancer cell line, PMID 17011549
- IRF1 physically interacts with AR (physical interaction; IRF1 as Transcription factor). coimmunoprecipitation, epithelial cell, prostate cancer cell line, PMID 17011549
- KLK3 physically interacts with AR (physical interaction; KLK3 dna). chromatin immunoprecipitation assays, epithelial cell, prostate cancer cell line, PMID 14638683; chromatin immunoprecipitation assays, epithelial cell, prostate cancer cell line, PMID 17011549; cross-linking study, PMID 15542435; cross-linking study, PMID 16137620
- NPAS2 physically interacts with AR (physical interaction; NPAS2 as Transcription factor). coimmunoprecipitation, epithelial cell, prostate cancer cell line, PMID 17011549
- PAX5 physically interacts with AR (physical interaction; PAX5 as Transcription factor). coimmunoprecipitation, epithelial cell, prostate cancer cell line, PMID 17011549
- PIK3R1 physically interacts with AR (physical interaction). anti tag coimmunoprecipitation, epithelial cell, prostate cancer cell line, PMID 12933816; coimmunoprecipitation, epithelial cell, prostate cancer cell line, PMID 12933816; gst pull down, PMID 12933816; fluorescence polarization spectroscopy, PMID 24728074
- Phosphorylation of AR by Mapk1 (phosphorylation reaction; Mapk1 as enzyme, AR as enzyme target). protein kinase assay, PMID 10318905
- Phosphorylation of AR by AKT1 (phosphorylation reaction; AKT1 as enzyme, AR as enzyme target). in-gel kinase assay, epithelial cell, prostate cancer cell line, PMID 11404460
- REL physically interacts with AR (physical interaction; REL as Transcription factor). coimmunoprecipitation, epithelial cell, prostate cancer cell line, PMID 17011549; gst pull down, epithelial cell, prostate cancer cell line, PMID 17011549; pull down, PMID 17011549
- RNF2 interacts with AR (physical association). anti bait coimmunoprecipitation, epithelial cell, prostate gland, PMID 24457600; affinity chromatography technology, PMID 24457600
- SUZ12 interacts with AR (physical association). anti bait coimmunoprecipitation, epithelial cell, prostate gland, PMID 24457600; affinity chromatography technology, PMID 24457600
- TCF3 physically interacts with AR (physical interaction; TCF3 as Transcription factor). coimmunoprecipitation, epithelial cell, prostate cancer cell line, PMID 17011549
- TGFB1 interacts with AR (transcriptional regulation; TGFB1 dna). chromatin immunoprecipitation assays, epithelial cell, prostate cancer cell line, PMID 18651839